RHEA:57912: 5-phospho-L-glutamyl-tRNA(Gln) + NH4(+) = L-glutaminyl-tRNA(Gln) + phosphate + H(+) (part 3 of 3)

Left side:
- 5-phospho-L-glutamyl-tRNA(Gln): GENERIC:15032; reactive part 3'-(5-phosphooxy-L-glutamate)adenylyl group (CHEBI:142449)
- NH4(+) [ammonium]: CHEBI:28938; formula H4N, charge 1; SMILES [NH4+]
Right side:
- L-glutaminyl-tRNA(Gln): GENERIC:9681; reactive part 3'-(L-glutaminyl)adenylyl group (CHEBI:78521)
- phosphate [hydrogenphosphate]: CHEBI:43474; formula HO4P, charge -2; SMILES O=P([O-])([O-])O
- H(+) [hydron]: CHEBI:15378; formula H, charge 1; SMILES [H+]
Reaction SMILES (left to right): *P(=O)([O-])OC[C@H]1O[C@@H](N2C=NC3=C2N=CN=C3N)[C@H](O)[C@@H]1OC(=O)[C@@H]([NH3+])CCC(=O)OP(=O)([O-])[O-].[H][N+]([H])([H])[H]>>*P(=O)([O-])OC[C@H]1O[C@@H](N2C=NC3=C2N=CN=C3N)[C@H](O)[C@@H]1OC(=O)[C@@H]([NH3+])CCC(N)=O.O=P([O-])([O-])O.[H+]
Status: approved, chemically balanced.
Cross-references: MetaCyc RXN-20083
Comment: Added relationship:RHEA:57908 part of RHEA:17521

- Pelotomaculum thermopropionicum (strain DSM 13744 / JCM 10971 / SI): gatB, Aspartyl/glutamyl-tRNA(Asn/Gln) amidotransferase subunit B (A5CZ96; by sequence model)
- Penicillium rubens (strain ATCC 28089 / DSM 1075 / NRRL 1951 / Wisconsin 54-1255) (Penicillium chrysogenum): Pc13g09720, Glutamyl-tRNA(Gln) amidotransferase subunit B, mitochondrial (B6H4I3; by sequence model)
- Persephonella marina (strain DSM 14350 / EX-H1): gatB, Aspartyl/glutamyl-tRNA(Asn/Gln) amidotransferase subunit B (C0QUH9; by sequence model)
- Physcomitrium patens (Spreading-leaved earth moss) (Physcomitrella patens): GATB, Glutamyl-tRNA(Gln) amidotransferase subunit B, chloroplastic/mitochondrial (A9TWD9; by sequence model)
- Phytophthora infestans (strain T30-4) (Potato late blight agent): PITG_07062, Glutamyl-tRNA(Gln) amidotransferase subunit B, mitochondrial (D0N761; by sequence model)
- Picosynechococcus sp. (strain ATCC 27264 / PCC 7002 / PR-6) (Agmenellum quadruplicatum): gatB, Aspartyl/glutamyl-tRNA(Asn/Gln) amidotransferase subunit B (B1XKN8; by sequence model)
- Podospora anserina (strain S / ATCC MYA-4624 / DSM 980 / FGSC 10383) (Pleurage anserina): Pa_5_9870, Glutamyl-tRNA(Gln) amidotransferase subunit B, mitochondrial (B2AL82; by sequence model)
- Polynucleobacter asymbioticus (strain DSM 18221 / CIP 109841 / QLW-P1DMWA-1) (Polynucleobacter necessarius subsp. asymbioticus): gatB, Aspartyl/glutamyl-tRNA(Asn/Gln) amidotransferase subunit B (A4T0G5; by sequence model)
- Prochlorococcus marinus (strain AS9601): gatB, Aspartyl/glutamyl-tRNA(Asn/Gln) amidotransferase subunit B (A2BNH6; by sequence model)
- Prochlorococcus marinus (strain MIT 9303): gatB, Aspartyl/glutamyl-tRNA(Asn/Gln) amidotransferase subunit B (A2CDJ8; by sequence model)
- Prochlorococcus marinus (strain MIT 9312): gatB, Aspartyl/glutamyl-tRNA(Asn/Gln) amidotransferase subunit B (Q31DD5; by sequence model)
- Prochlorococcus marinus (strain MIT 9313): gatB, Aspartyl/glutamyl-tRNA(Asn/Gln) amidotransferase subunit B (Q7TUK1; by sequence model)
- Prochlorococcus marinus (strain MIT 9515): gatB, Aspartyl/glutamyl-tRNA(Asn/Gln) amidotransferase subunit B (A2BU03; by sequence model)
- Prochlorococcus marinus (strain NATL1A): gatB, Aspartyl/glutamyl-tRNA(Asn/Gln) amidotransferase subunit B (A2BZG6; by sequence model)
- Prochlorococcus marinus (strain NATL2A): gatB, Aspartyl/glutamyl-tRNA(Asn/Gln) amidotransferase subunit B (Q46I09; by sequence model)
- Prochlorococcus marinus (strain SARG / CCMP1375 / SS120): gatB, Aspartyl/glutamyl-tRNA(Asn/Gln) amidotransferase subunit B (Q7VEG1; by sequence model)
- Prochlorococcus marinus subsp. pastoris (strain CCMP1986 / NIES-2087 / MED4): gatB, Aspartyl/glutamyl-tRNA(Asn/Gln) amidotransferase subunit B (Q7V3M7; by sequence model)
- Prosthecochloris aestuarii (strain DSM 271 / SK 413): gatB, Aspartyl/glutamyl-tRNA(Asn/Gln) amidotransferase subunit B (B4S5P3; by sequence model)
- Protochlamydia amoebophila (strain UWE25): gatB, Aspartyl/glutamyl-tRNA(Asn/Gln) amidotransferase subunit B (Q6MDF6; by sequence model)
- Pseudarthrobacter chlorophenolicus (strain ATCC 700700 / DSM 12829 / CIP 107037 / JCM 12360 / KCTC 9906 / NCIMB 13794 / A6) (Arthrobacter chlorophenolicus): gatB, Aspartyl/glutamyl-tRNA(Asn/Gln) amidotransferase subunit B (B8HFK2; by sequence model)
- Pseudomonas aeruginosa (strain ATCC 15692 / DSM 22644 / CIP 104116 / JCM 14847 / LMG 12228 / 1C / PRS 101 / PAO1): gatB, Aspartyl/glutamyl-tRNA(Asn/Gln) amidotransferase subunit B (Q9HVT7; by sequence model)
- Pseudomonas aeruginosa (strain LESB58): gatB, Aspartyl/glutamyl-tRNA(Asn/Gln) amidotransferase subunit B (B7V024; by sequence model)
- Pseudomonas aeruginosa (strain UCBPP-PA14): gatB, Aspartyl/glutamyl-tRNA(Asn/Gln) amidotransferase subunit B (Q02GV7; by sequence model)
- Pseudomonas entomophila (strain DSM 28517 / CCUG 61470 / CECT 7985 / L48): gatB, Aspartyl/glutamyl-tRNA(Asn/Gln) amidotransferase subunit B (Q1IED4; by sequence model)
- Pseudomonas fluorescens (strain ATCC BAA-477 / NRRL B-23932 / Pf-5): gatB, Aspartyl/glutamyl-tRNA(Asn/Gln) amidotransferase subunit B (Q4KIA9; by sequence model)
- Pseudomonas fluorescens (strain Pf0-1): gatB, Aspartyl/glutamyl-tRNA(Asn/Gln) amidotransferase subunit B (Q3KI28; by sequence model)
- Pseudomonas fluorescens (strain SBW25): gatB, Aspartyl/glutamyl-tRNA(Asn/Gln) amidotransferase subunit B (C3K6Y3; by sequence model)
- Pseudomonas paraeruginosa (strain DSM 24068 / PA7) (Pseudomonas aeruginosa (strain PA7)): gatB, Aspartyl/glutamyl-tRNA(Asn/Gln) amidotransferase subunit B (A6VBJ9; by sequence model)
- Pseudomonas putida (strain ATCC 47054 / DSM 6125 / CFBP 8728 / NCIMB 11950 / KT2440): gatB, Aspartyl/glutamyl-tRNA(Asn/Gln) amidotransferase subunit B (Q88PC0; by sequence model)
- Pseudomonas putida (strain ATCC 700007 / DSM 6899 / JCM 31910 / BCRC 17059 / LMG 24140 / F1): gatB, Aspartyl/glutamyl-tRNA(Asn/Gln) amidotransferase subunit B (A5VZ21; by sequence model)
- Pseudomonas putida (strain GB-1): gatB, Aspartyl/glutamyl-tRNA(Asn/Gln) amidotransferase subunit B (B0KQF9; by sequence model)
- Pseudomonas putida (strain W619): gatB, Aspartyl/glutamyl-tRNA(Asn/Gln) amidotransferase subunit B (B1JDP2; by sequence model)
- Pseudomonas savastanoi pv. phaseolicola (strain 1448A / Race 6) (Pseudomonas syringae pv. phaseolicola (strain 1448A / Race 6)): gatB, Aspartyl/glutamyl-tRNA(Asn/Gln) amidotransferase subunit B (Q48E91; by sequence model)
- Pseudomonas syringae pv. syringae (strain B728a): gatB, Aspartyl/glutamyl-tRNA(Asn/Gln) amidotransferase subunit B (Q4ZNS6; by sequence model)
- Pseudomonas syringae pv. tomato (strain ATCC BAA-871 / DC3000): gatB, Aspartyl/glutamyl-tRNA(Asn/Gln) amidotransferase subunit B (Q87WR8; by sequence model)
- Pseudothermotoga lettingae (strain ATCC BAA-301 / DSM 14385 / NBRC 107922 / TMO) (Thermotoga lettingae): gatB, Aspartyl/glutamyl-tRNA(Asn/Gln) amidotransferase subunit B (A8F5H5; by sequence model)
- Psychrobacter arcticus (strain DSM 17307 / VKM B-2377 / 273-4): gatB, Aspartyl/glutamyl-tRNA(Asn/Gln) amidotransferase subunit B (Q4FUG5; by sequence model)
- Psychrobacter cryohalolentis (strain ATCC BAA-1226 / DSM 17306 / VKM B-2378 / K5): gatB, Aspartyl/glutamyl-tRNA(Asn/Gln) amidotransferase subunit B (Q1QDJ5; by sequence model)
- Pyricularia oryzae (strain 70-15 / ATCC MYA-4617 / FGSC 8958) (Rice blast fungus) (Magnaporthe oryzae): MGG_03390, Glutamyl-tRNA(Gln) amidotransferase subunit B, mitochondrial (A4R713; by sequence model)
- Ralstonia nicotianae (strain ATCC BAA-1114 / GMI1000) (Ralstonia solanacearum): gatB, Aspartyl/glutamyl-tRNA(Asn/Gln) amidotransferase subunit B (Q8Y3C6; by sequence model)
- Ralstonia pickettii (strain 12J): gatB, Aspartyl/glutamyl-tRNA(Asn/Gln) amidotransferase subunit B (B2U7W0; by sequence model)
- Rhizobium etli (strain ATCC 51251 / DSM 11541 / JCM 21823 / NBRC 15573 / CFN 42): gatB, Aspartyl/glutamyl-tRNA(Asn/Gln) amidotransferase subunit B (Q2K933; by sequence model)
- Rhizobium etli (strain CIAT 652): gatB, Aspartyl/glutamyl-tRNA(Asn/Gln) amidotransferase subunit B (B3PXX8; by sequence model)
- Rhizobium johnstonii (strain DSM 114642 / LMG 32736 / 3841) (Rhizobium leguminosarum bv. viciae): gatB, Aspartyl/glutamyl-tRNA(Asn/Gln) amidotransferase subunit B (Q1MHI9; by sequence model)
- Rhizobium leguminosarum bv. trifolii (strain WSM2304): gatB, Aspartyl/glutamyl-tRNA(Asn/Gln) amidotransferase subunit B (B5ZMJ6; by sequence model)
- Rhizobium meliloti (strain 1021) (Ensifer meliloti) (Sinorhizobium meliloti): gatB, Aspartyl/glutamyl-tRNA(Asn/Gln) amidotransferase subunit B (Q92QK5; by sequence model)
- Rhizorhabdus wittichii (strain DSM 6014 / CCUG 31198 / JCM 15750 / NBRC 105917 / EY 4224 / RW1) (Sphingomonas wittichii): gatB, Aspartyl/glutamyl-tRNA(Asn/Gln) amidotransferase subunit B (A5V3U9; by sequence model)
- Rhodococcus erythropolis (strain PR4 / NBRC 100887): gatB, Aspartyl/glutamyl-tRNA(Asn/Gln) amidotransferase subunit B (C0ZXL3; by sequence model)
- Rhodococcus jostii (strain RHA1): gatB, Aspartyl/glutamyl-tRNA(Asn/Gln) amidotransferase subunit B (Q0S2I1; by sequence model)
- Rhodococcus opacus (strain B4): gatB, Aspartyl/glutamyl-tRNA(Asn/Gln) amidotransferase subunit B (C1B2L3; by sequence model)
- Rhodopirellula baltica (strain DSM 10527 / NCIMB 13988 / SH1): gatB, Aspartyl/glutamyl-tRNA(Asn/Gln) amidotransferase subunit B (Q7UK56; by sequence model)
- Rhodopseudomonas palustris (strain ATCC BAA-98 / CGA009): gatB, Aspartyl/glutamyl-tRNA(Asn/Gln) amidotransferase subunit B (P61347; by sequence model)
- Rhodopseudomonas palustris (strain BisA53): gatB, Aspartyl/glutamyl-tRNA(Asn/Gln) amidotransferase subunit B (Q07L96; by sequence model)
- Rhodopseudomonas palustris (strain BisB18): gatB, Aspartyl/glutamyl-tRNA(Asn/Gln) amidotransferase subunit B (Q215W3; by sequence model)
- Rhodopseudomonas palustris (strain BisB5): gatB, Aspartyl/glutamyl-tRNA(Asn/Gln) amidotransferase subunit B (Q135J9; by sequence model)
- Rhodopseudomonas palustris (strain HaA2): gatB, Aspartyl/glutamyl-tRNA(Asn/Gln) amidotransferase subunit B (Q2IXB5; by sequence model)
- Rhodospirillum centenum (strain ATCC 51521 / SW): gatB, Aspartyl/glutamyl-tRNA(Asn/Gln) amidotransferase subunit B (B6IPU4; by sequence model)
- Rhodospirillum rubrum (strain ATCC 11170 / ATH 1.1.1 / DSM 467 / LMG 4362 / NCIMB 8255 / S1): gatB, Aspartyl/glutamyl-tRNA(Asn/Gln) amidotransferase subunit B (Q2RPH5; by sequence model)
- Ricinus communis (Castor bean): GATB, Glutamyl-tRNA(Gln) amidotransferase subunit B, chloroplastic/mitochondrial (B9SQR9; by sequence model)
- Rickettsia africae (strain ESF-5): gatB, Aspartyl/glutamyl-tRNA(Asn/Gln) amidotransferase subunit B (C3PMI9; by sequence model)
- Rickettsia bellii (strain OSU 85-389): gatB, Aspartyl/glutamyl-tRNA(Asn/Gln) amidotransferase subunit B (A8GV45; by sequence model)
- Rickettsia bellii (strain RML369-C): gatB, Aspartyl/glutamyl-tRNA(Asn/Gln) amidotransferase subunit B (Q1RHE8; by sequence model)
- Rickettsia canadensis (strain McKiel): gatB, Aspartyl/glutamyl-tRNA(Asn/Gln) amidotransferase subunit B (A8EXM0; by sequence model)
- Rickettsia conorii (strain ATCC VR-613 / Malish 7): gatB, Aspartyl/glutamyl-tRNA(Asn/Gln) amidotransferase subunit B (Q92J76; by sequence model)
- Rickettsia felis (strain ATCC VR-1525 / URRWXCal2) (Rickettsia azadi): gatB, Aspartyl/glutamyl-tRNA(Asn/Gln) amidotransferase subunit B (Q4UKF0; by sequence model)
- Rickettsia peacockii (strain Rustic): gatB, Aspartyl/glutamyl-tRNA(Asn/Gln) amidotransferase subunit B (C4K0R5; by sequence model)
- Rickettsia prowazekii (strain Madrid E): gatB, Aspartyl/glutamyl-tRNA(Asn/Gln) amidotransferase subunit B (Q9ZE11; by sequence model)
- Rickettsia rickettsii (strain Iowa): gatB, Aspartyl/glutamyl-tRNA(Asn/Gln) amidotransferase subunit B (B0BWC2; by sequence model)
- Rickettsia rickettsii (strain Sheila Smith): gatB, Aspartyl/glutamyl-tRNA(Asn/Gln) amidotransferase subunit B (A8GQX6; by sequence model)
- Rickettsia typhi (strain ATCC VR-144 / Wilmington): gatB, Aspartyl/glutamyl-tRNA(Asn/Gln) amidotransferase subunit B (Q68XL7; by sequence model)
- Rippkaea orientalis (strain PCC 8801 / RF-1) (Cyanothece sp. (strain PCC 8801)): gatB, Aspartyl/glutamyl-tRNA(Asn/Gln) amidotransferase subunit B (B7K293; by sequence model)
- Roseiflexus castenholzii (strain DSM 13941 / HLO8): gatB, Aspartyl/glutamyl-tRNA(Asn/Gln) amidotransferase subunit B (A7NQY6; by sequence model)
- Roseiflexus sp. (strain RS-1): gatB, Aspartyl/glutamyl-tRNA(Asn/Gln) amidotransferase subunit B (A5USB5; by sequence model)
- Roseobacter denitrificans (strain ATCC 33942 / OCh 114) (Erythrobacter sp. (strain OCh 114)) (Roseobacter denitrificans): gatB, Aspartyl/glutamyl-tRNA(Asn/Gln) amidotransferase subunit B (Q163L1; by sequence model)
- Ruegeria pomeroyi (strain ATCC 700808 / DSM 15171 / DSS-3) (Silicibacter pomeroyi): gatB, Aspartyl/glutamyl-tRNA(Asn/Gln) amidotransferase subunit B (Q5LPK1; by sequence model)
- Ruegeria sp. (strain TM1040) (Silicibacter sp.): gatB, Aspartyl/glutamyl-tRNA(Asn/Gln) amidotransferase subunit B (Q1GIT2; by sequence model)
- Ruminiclostridium cellulolyticum (strain ATCC 35319 / DSM 5812 / JCM 6584 / H10) (Clostridium cellulolyticum): gatB, Aspartyl/glutamyl-tRNA(Asn/Gln) amidotransferase subunit B (B8I602; by sequence model)
- Ruthia magnifica subsp. Calyptogena magnifica: gatB, Aspartyl/glutamyl-tRNA(Asn/Gln) amidotransferase subunit B (A1AW14; by sequence model)
- Saccharolobus solfataricus (strain ATCC 35092 / DSM 1617 / JCM 11322 / P2) (Sulfolobus solfataricus): gatB, Aspartyl/glutamyl-tRNA(Asn/Gln) amidotransferase subunit B (Q980Q3; by sequence model)
- Saccharomyces cerevisiae (strain ATCC 204508 / S288c) (Baker's yeast): PET112, Glutamyl-tRNA(Gln) amidotransferase subunit B, mitochondrial (P33893; by sequence model)
- Saccharomyces cerevisiae (strain AWRI1631) (Baker's yeast): PET112, Glutamyl-tRNA(Gln) amidotransferase subunit B, mitochondrial (B5VDR1; by sequence model)
- Saccharomyces cerevisiae (strain JAY291) (Baker's yeast): PET112, Glutamyl-tRNA(Gln) amidotransferase subunit B, mitochondrial (C7GK54; by sequence model)
- Saccharomyces cerevisiae (strain Lalvin EC1118 / Prise de mousse) (Baker's yeast): PET112, Glutamyl-tRNA(Gln) amidotransferase subunit B, mitochondrial (C8Z3R4; by sequence model)
- Saccharomyces cerevisiae (strain RM11-1a) (Baker's yeast): PET112, Glutamyl-tRNA(Gln) amidotransferase subunit B, mitochondrial (B3LNL2; by sequence model)
- Saccharomyces cerevisiae (strain YJM789) (Baker's yeast): PET112, Glutamyl-tRNA(Gln) amidotransferase subunit B, mitochondrial (A6ZKM2; by sequence model)
- Saccharophagus degradans (strain 2-40 / ATCC 43961 / DSM 17024): gatB, Aspartyl/glutamyl-tRNA(Asn/Gln) amidotransferase subunit B (Q21FS7; by sequence model)
- Salinibacter ruber (strain DSM 13855 / M31): gatB, Aspartyl/glutamyl-tRNA(Asn/Gln) amidotransferase subunit B (Q2S1B9; by sequence model)
- Salinispora arenicola (strain CNS-205): gatB, Aspartyl/glutamyl-tRNA(Asn/Gln) amidotransferase subunit B (A8M5E7; by sequence model)
- Salinispora tropica (strain ATCC BAA-916 / DSM 44818 / JCM 13857 / NBRC 105044 / CNB-440): gatB, Aspartyl/glutamyl-tRNA(Asn/Gln) amidotransferase subunit B (A4X491; by sequence model)
- Scheffersomyces stipitis (strain ATCC 58785 / CBS 6054 / NBRC 10063 / NRRL Y-11545) (Yeast) (Pichia stipitis): PET112, Glutamyl-tRNA(Gln) amidotransferase subunit B, mitochondrial (A3GFV6; by sequence model)
- Schizosaccharomyces japonicus (strain yFS275 / FY16936) (Fission yeast): SJAG_01577, Glutamyl-tRNA(Gln) amidotransferase subunit B, mitochondrial (B6JYB6; by sequence model)
- Schizosaccharomyces pombe (strain 972 / ATCC 24843) (Fission yeast): gta2, Glutamyl-tRNA(Gln) amidotransferase subunit B, mitochondrial (Q9UT77; by sequence model)
- Shouchella clausii (strain KSM-K16) (Alkalihalobacillus clausii): gatB, Aspartyl/glutamyl-tRNA(Asn/Gln) amidotransferase subunit B (Q5WJ19; by sequence model)
- Sinorhizobium fredii (strain NBRC 101917 / NGR234): gatB, Aspartyl/glutamyl-tRNA(Asn/Gln) amidotransferase subunit B (C3MAA7; by sequence model)
- Sinorhizobium medicae (strain WSM419) (Ensifer medicae): gatB, Aspartyl/glutamyl-tRNA(Asn/Gln) amidotransferase subunit B (A6U821; by sequence model)
- Solidesulfovibrio magneticus (strain ATCC 700980 / DSM 13731 / RS-1) (Desulfovibrio magneticus): gatB, Aspartyl/glutamyl-tRNA(Asn/Gln) amidotransferase subunit B (C4XIR3; by sequence model)
- Sorghum bicolor (Sorghum) (Sorghum vulgare): GATB, Glutamyl-tRNA(Gln) amidotransferase subunit B, chloroplastic/mitochondrial (C5Y3V8; by sequence model)
- Staphylococcus aureus: gatB, Aspartyl/glutamyl-tRNA(Asn/Gln) amidotransferase subunit B (Q9RF06; by sequence model)
- Staphylococcus aureus (strain COL): gatB, Aspartyl/glutamyl-tRNA(Asn/Gln) amidotransferase subunit B (Q5HEM3; by sequence model)
- Staphylococcus aureus (strain JH1): gatB, Aspartyl/glutamyl-tRNA(Asn/Gln) amidotransferase subunit B (A6U304; by sequence model)
- Staphylococcus aureus (strain JH9): gatB, Aspartyl/glutamyl-tRNA(Asn/Gln) amidotransferase subunit B (A5IU66; by sequence model)
- Staphylococcus aureus (strain MRSA252): gatB, Aspartyl/glutamyl-tRNA(Asn/Gln) amidotransferase subunit B (Q6GFF8; by sequence model)
- Staphylococcus aureus (strain MSSA476): gatB, Aspartyl/glutamyl-tRNA(Asn/Gln) amidotransferase subunit B (Q6G834; by sequence model)
- Staphylococcus aureus (strain MW2): gatB, Aspartyl/glutamyl-tRNA(Asn/Gln) amidotransferase subunit B (P64202; by sequence model)
- Staphylococcus aureus (strain Mu3 / ATCC 700698): gatB, Aspartyl/glutamyl-tRNA(Asn/Gln) amidotransferase subunit B (A7X426; by sequence model)
- Staphylococcus aureus (strain Mu50 / ATCC 700699): gatB, Aspartyl/glutamyl-tRNA(Asn/Gln) amidotransferase subunit B (P64201; curator inference; PMID:16809541)
- Staphylococcus aureus (strain N315): gatB, Aspartyl/glutamyl-tRNA(Asn/Gln) amidotransferase subunit B (P99169; by sequence model)
- Staphylococcus aureus (strain NCTC 8325 / PS 47): gatB, Aspartyl/glutamyl-tRNA(Asn/Gln) amidotransferase subunit B (Q2FWZ0; by sequence model)
- Staphylococcus aureus (strain Newman): gatB, Aspartyl/glutamyl-tRNA(Asn/Gln) amidotransferase subunit B (A6QIC7; by sequence model)
- Staphylococcus aureus (strain USA300 / TCH1516): gatB, Aspartyl/glutamyl-tRNA(Asn/Gln) amidotransferase subunit B (A8Z2R3; by sequence model)
- Staphylococcus aureus (strain USA300): gatB, Aspartyl/glutamyl-tRNA(Asn/Gln) amidotransferase subunit B (Q2FFJ6; by sequence model)
- Staphylococcus aureus (strain bovine RF122 / ET3-1): gatB, Aspartyl/glutamyl-tRNA(Asn/Gln) amidotransferase subunit B (Q2YU27; by sequence model)
- Staphylococcus carnosus (strain TM300): gatB, Aspartyl/glutamyl-tRNA(Asn/Gln) amidotransferase subunit B (B9DMT7; by sequence model)
- Staphylococcus epidermidis (strain ATCC 12228 / FDA PCI 1200): gatB, Aspartyl/glutamyl-tRNA(Asn/Gln) amidotransferase subunit B (Q8CRU4; by sequence model)
- Staphylococcus epidermidis (strain ATCC 35984 / DSM 28319 / BCRC 17069 / CCUG 31568 / BM 3577 / RP62A): gatB, Aspartyl/glutamyl-tRNA(Asn/Gln) amidotransferase subunit B (Q5HN35; by sequence model)
- Staphylococcus haemolyticus (strain JCSC1435): gatB, Aspartyl/glutamyl-tRNA(Asn/Gln) amidotransferase subunit B (Q4L7L3; by sequence model)
- Staphylococcus saprophyticus subsp. saprophyticus (strain ATCC 15305 / DSM 20229 / NCIMB 8711 / NCTC 7292 / S-41): gatB, Aspartyl/glutamyl-tRNA(Asn/Gln) amidotransferase subunit B (Q49YU3; by sequence model)
- Staphylococcus sp: gatB, Aspartyl/glutamyl-tRNA(Asn/Gln) amidotransferase subunit B (Q45486; by sequence model)
- Streptococcus agalactiae serotype III (strain NEM316): gatB, Aspartyl/glutamyl-tRNA(Asn/Gln) amidotransferase subunit B (Q8E3P5; by sequence model)
- Streptococcus agalactiae serotype Ia (strain ATCC 27591 / A909 / CDC SS700): gatB, Aspartyl/glutamyl-tRNA(Asn/Gln) amidotransferase subunit B (Q3JZM2; by sequence model)
- Streptococcus agalactiae serotype V (strain ATCC BAA-611 / 2603 V/R): gatB, Aspartyl/glutamyl-tRNA(Asn/Gln) amidotransferase subunit B (Q8DY26; by sequence model)
- Streptococcus equi subsp. equi (strain 4047): gatB, Aspartyl/glutamyl-tRNA(Asn/Gln) amidotransferase subunit B (C0M7E9; by sequence model)
- Streptococcus equi subsp. zooepidemicus (strain H70): gatB, Aspartyl/glutamyl-tRNA(Asn/Gln) amidotransferase subunit B (C0ME96; by sequence model)
- Streptococcus equi subsp. zooepidemicus (strain MGCS10565): gatB, Aspartyl/glutamyl-tRNA(Asn/Gln) amidotransferase subunit B (B4U198; by sequence model)
- Streptococcus gordonii (strain Challis / ATCC 35105 / BCRC 15272 / CH1 / DL1 / V288): gatB, Aspartyl/glutamyl-tRNA(Asn/Gln) amidotransferase subunit B (A8AVE3; by sequence model)
- Streptococcus mutans serotype c (strain ATCC 700610 / UA159): gatB, Aspartyl/glutamyl-tRNA(Asn/Gln) amidotransferase subunit B (Q8DSG6; by sequence model)
- Streptococcus pneumoniae (strain 70585): gatB, Aspartyl/glutamyl-tRNA(Asn/Gln) amidotransferase subunit B (C1C5H1; by sequence model)
- Streptococcus pneumoniae (strain ATCC 700669 / Spain 23F-1): gatB, Aspartyl/glutamyl-tRNA(Asn/Gln) amidotransferase subunit B (B8ZLK0; by sequence model)
- Streptococcus pneumoniae (strain ATCC BAA-255 / R6): gatB, Aspartyl/glutamyl-tRNA(Asn/Gln) amidotransferase subunit B (Q8DR11; by sequence model)
- Streptococcus pneumoniae (strain CGSP14): gatB, Aspartyl/glutamyl-tRNA(Asn/Gln) amidotransferase subunit B (B2ILX7; by sequence model)
- Streptococcus pneumoniae (strain Hungary19A-6): gatB, Aspartyl/glutamyl-tRNA(Asn/Gln) amidotransferase subunit B (B1I9M7; by sequence model)
- Streptococcus pneumoniae (strain JJA): gatB, Aspartyl/glutamyl-tRNA(Asn/Gln) amidotransferase subunit B (C1CCJ9; by sequence model)
- Streptococcus pneumoniae (strain P1031): gatB, Aspartyl/glutamyl-tRNA(Asn/Gln) amidotransferase subunit B (C1CIT7; by sequence model)
- Streptococcus pneumoniae (strain Taiwan19F-14): gatB, Aspartyl/glutamyl-tRNA(Asn/Gln) amidotransferase subunit B (C1CPU6; by sequence model)
- Streptococcus pneumoniae serotype 19F (strain G54): gatB, Aspartyl/glutamyl-tRNA(Asn/Gln) amidotransferase subunit B (B5E1P6; by sequence model)
- Streptococcus pneumoniae serotype 2 (strain D39 / NCTC 7466): gatB, Aspartyl/glutamyl-tRNA(Asn/Gln) amidotransferase subunit B (Q04M42; by sequence model)
- Streptococcus pneumoniae serotype 4 (strain ATCC BAA-334 / TIGR4): gatB, Aspartyl/glutamyl-tRNA(Asn/Gln) amidotransferase subunit B (Q97SE7; by sequence model)
- Streptococcus pyogenes serotype M1: gatB, Aspartyl/glutamyl-tRNA(Asn/Gln) amidotransferase subunit B (Q99YC1; by sequence model)
- Streptococcus pyogenes serotype M12 (strain MGAS2096): gatB, Aspartyl/glutamyl-tRNA(Asn/Gln) amidotransferase subunit B (Q1JA75; by sequence model)
- Streptococcus pyogenes serotype M12 (strain MGAS9429): gatB, Aspartyl/glutamyl-tRNA(Asn/Gln) amidotransferase subunit B (Q1JKC8; by sequence model)
- Streptococcus pyogenes serotype M18 (strain MGAS8232): gatB, Aspartyl/glutamyl-tRNA(Asn/Gln) amidotransferase subunit B (Q8NZM1; by sequence model)
- Streptococcus pyogenes serotype M2 (strain MGAS10270): gatB, Aspartyl/glutamyl-tRNA(Asn/Gln) amidotransferase subunit B (Q1JFC0; by sequence model)
- Streptococcus pyogenes serotype M28 (strain MGAS6180): gatB, Aspartyl/glutamyl-tRNA(Asn/Gln) amidotransferase subunit B (Q48RQ5; by sequence model)
- Streptococcus pyogenes serotype M3 (strain ATCC BAA-595 / MGAS315): gatB, Aspartyl/glutamyl-tRNA(Asn/Gln) amidotransferase subunit B (P0DB26; by sequence model)
- Streptococcus pyogenes serotype M3 (strain SSI-1): gatB, Aspartyl/glutamyl-tRNA(Asn/Gln) amidotransferase subunit B (P0DB27; by sequence model)
- Streptococcus pyogenes serotype M4 (strain MGAS10750): gatB, Aspartyl/glutamyl-tRNA(Asn/Gln) amidotransferase subunit B (Q1J570; by sequence model)
- Streptococcus pyogenes serotype M49 (strain NZ131): gatB, Aspartyl/glutamyl-tRNA(Asn/Gln) amidotransferase subunit B (B5XHZ8; by sequence model)
- Streptococcus pyogenes serotype M5 (strain Manfredo): gatB, Aspartyl/glutamyl-tRNA(Asn/Gln) amidotransferase subunit B (A2RCV8; by sequence model)
- Streptococcus pyogenes serotype M6 (strain ATCC BAA-946 / MGAS10394): gatB, Aspartyl/glutamyl-tRNA(Asn/Gln) amidotransferase subunit B (Q5XAC8; by sequence model)
- Streptococcus sanguinis (strain SK36): gatB, Aspartyl/glutamyl-tRNA(Asn/Gln) amidotransferase subunit B (A3CLF9; by sequence model)
- Streptococcus suis (strain 05ZYH33): gatB, Aspartyl/glutamyl-tRNA(Asn/Gln) amidotransferase subunit B (A4VT84; by sequence model)
- Streptococcus suis (strain 98HAH33): gatB, Aspartyl/glutamyl-tRNA(Asn/Gln) amidotransferase subunit B (A4VZG6; by sequence model)
- Streptococcus thermophilus (strain ATCC BAA-250 / LMG 18311): gatB, Aspartyl/glutamyl-tRNA(Asn/Gln) amidotransferase subunit B (Q5M313; by sequence model)
- Streptococcus thermophilus (strain ATCC BAA-491 / LMD-9): gatB, Aspartyl/glutamyl-tRNA(Asn/Gln) amidotransferase subunit B (Q03J82; by sequence model)
- Streptococcus thermophilus (strain CNRZ 1066): gatB, Aspartyl/glutamyl-tRNA(Asn/Gln) amidotransferase subunit B (Q5LYF0; by sequence model)
- Streptococcus uberis (strain ATCC BAA-854 / 0140J): gatB, Aspartyl/glutamyl-tRNA(Asn/Gln) amidotransferase subunit B (B9DVG5; by sequence model)
- Streptomyces avermitilis (strain ATCC 31267 / DSM 46492 / JCM 5070 / NBRC 14893 / NCIMB 12804 / NRRL 8165 / MA-4680): gatB, Aspartyl/glutamyl-tRNA(Asn/Gln) amidotransferase subunit B (Q82JL2; by sequence model)
- Streptomyces coelicolor (strain ATCC BAA-471 / A3(2) / M145): gatB, Aspartyl/glutamyl-tRNA(Asn/Gln) amidotransferase subunit B (Q9Z578; by sequence model)
- Stutzerimonas stutzeri (strain A1501) (Pseudomonas stutzeri): gatB, Aspartyl/glutamyl-tRNA(Asn/Gln) amidotransferase subunit B (A4VIA8; by sequence model)
- Sulfolobus acidocaldarius (strain ATCC 33909 / DSM 639 / JCM 8929 / NBRC 15157 / NCIMB 11770): gatB, Aspartyl/glutamyl-tRNA(Asn/Gln) amidotransferase subunit B (Q4JAU9; by sequence model)
- Sulfurimonas denitrificans (strain ATCC 33889 / DSM 1251) (Thiomicrospira denitrificans (strain ATCC 33889 / DSM 1251)): gatB, Aspartyl/glutamyl-tRNA(Asn/Gln) amidotransferase subunit B (Q30QX0; by sequence model)
- Sulfurisphaera tokodaii (strain DSM 16993 / JCM 10545 / NBRC 100140 / 7) (Sulfolobus tokodaii): gatB, Aspartyl/glutamyl-tRNA(Asn/Gln) amidotransferase subunit B (Q975Z6; by sequence model)
- Sulfurovum sp. (strain NBC37-1): gatB, Aspartyl/glutamyl-tRNA(Asn/Gln) amidotransferase subunit B (A6QAM1; by sequence model)
- Symbiobacterium thermophilum (strain DSM 24528 / JCM 14929 / IAM 14863 / T): gatB, Aspartyl/glutamyl-tRNA(Asn/Gln) amidotransferase subunit B (Q67KJ3; by sequence model)
- Synechococcus elongatus (strain ATCC 33912 / PCC 7942 / FACHB-805) (Anacystis nidulans R2): gatB, Aspartyl/glutamyl-tRNA(Asn/Gln) amidotransferase subunit B (Q31S19; by sequence model)
- Synechococcus sp. (strain ATCC 27144 / PCC 6301 / SAUG 1402/1) (Anacystis nidulans): gatB, Aspartyl/glutamyl-tRNA(Asn/Gln) amidotransferase subunit B (Q5N294; by sequence model)
- Synechococcus sp. (strain CC9605): gatB, Aspartyl/glutamyl-tRNA(Asn/Gln) amidotransferase subunit B (Q3AGQ3; by sequence model)
- Synechococcus sp. (strain CC9902): gatB, Aspartyl/glutamyl-tRNA(Asn/Gln) amidotransferase subunit B (Q3AVV7; by sequence model)
- Synechococcus sp. (strain JA-2-3B'a(2-13)) (Cyanobacteria bacterium Yellowstone B-Prime): gatB, Aspartyl/glutamyl-tRNA(Asn/Gln) amidotransferase subunit B (Q2JNH3; by sequence model)
- Synechococcus sp. (strain JA-3-3Ab) (Cyanobacteria bacterium Yellowstone A-Prime): gatB, Aspartyl/glutamyl-tRNA(Asn/Gln) amidotransferase subunit B (Q2JXB3; by sequence model)
- Synechococcus sp. (strain WH7803): gatB, Aspartyl/glutamyl-tRNA(Asn/Gln) amidotransferase subunit B (A5GPE6; by sequence model)
- Synechocystis sp. (strain ATCC 27184 / PCC 6803 / Kazusa): gatB, Aspartyl/glutamyl-tRNA(Asn/Gln) amidotransferase subunit B (P74215; by sequence model)
- Syntrophotalea carbinolica (strain DSM 2380 / NBRC 103641 / GraBd1) (Pelobacter carbinolicus): gatB, Aspartyl/glutamyl-tRNA(Asn/Gln) amidotransferase subunit B (Q3A2J9; by sequence model)
- Syntrophus aciditrophicus (strain SB): gatB1, Aspartyl/glutamyl-tRNA(Asn/Gln) amidotransferase subunit B-1 (Q2LPY6; by sequence model); gatB2, Aspartyl/glutamyl-tRNA(Asn/Gln) amidotransferase subunit B-2 (Q2LXN0; by sequence model)
- Talaromyces marneffei (strain ATCC 18224 / CBS 334.59 / QM 7333) (Penicillium marneffei): PMAA_019330, Glutamyl-tRNA(Gln) amidotransferase subunit B, mitochondrial (B6Q348; by sequence model)
- Talaromyces stipitatus (strain ATCC 10500 / CBS 375.48 / QM 6759 / NRRL 1006) (Penicillium stipitatum): TSTA_027330, Glutamyl-tRNA(Gln) amidotransferase subunit B, mitochondrial (B8M501; by sequence model)
- Teredinibacter turnerae (strain ATCC 39867 / T7901): gatB, Aspartyl/glutamyl-tRNA(Asn/Gln) amidotransferase subunit B (C5BSY9; by sequence model)
- Thermoanaerobacter pseudethanolicus (strain ATCC 33223 / 39E) (Clostridium thermohydrosulfuricum): gatB, Aspartyl/glutamyl-tRNA(Asn/Gln) amidotransferase subunit B (B0KBN3; by sequence model)
- Thermoanaerobacter sp. (strain X514): gatB, Aspartyl/glutamyl-tRNA(Asn/Gln) amidotransferase subunit B (B0K3S4; by sequence model)
- Thermobifida fusca (strain YX): gatB, Aspartyl/glutamyl-tRNA(Asn/Gln) amidotransferase subunit B (Q47SC0; by sequence model)
- Thermodesulfovibrio yellowstonii (strain ATCC 51303 / DSM 11347 / YP87): gatB, Aspartyl/glutamyl-tRNA(Asn/Gln) amidotransferase subunit B (B5YL60; by sequence model)
- Thermomicrobium roseum (strain ATCC 27502 / DSM 5159 / P-2): gatB, Aspartyl/glutamyl-tRNA(Asn/Gln) amidotransferase subunit B (B9KZK4; by sequence model)
- Thermosipho africanus (strain TCF52B): gatB, Aspartyl/glutamyl-tRNA(Asn/Gln) amidotransferase subunit B (B7IHR3; by sequence model)
- Thermosipho melanesiensis (strain DSM 12029 / CIP 104789 / BI429): gatB, Aspartyl/glutamyl-tRNA(Asn/Gln) amidotransferase subunit B (A6LLK6; by sequence model)
- Thermosynechococcus vestitus (strain NIES-2133 / IAM M-273 / BP-1): gatB, Aspartyl/glutamyl-tRNA(Asn/Gln) amidotransferase subunit B (Q8DGC4; by sequence model)
- Thermotoga maritima (strain ATCC 43589 / DSM 3109 / JCM 10099 / NBRC 100826 / MSB8): gatB, Aspartyl/glutamyl-tRNA(Asn/Gln) amidotransferase subunit B (Q9X100; by sequence model)
- Thermotoga neapolitana (strain ATCC 49049 / DSM 4359 / NBRC 107923 / NS-E): gatB, Aspartyl/glutamyl-tRNA(Asn/Gln) amidotransferase subunit B (B9K942; by sequence model)
- Thermotoga petrophila (strain ATCC BAA-488 / DSM 13995 / JCM 10881 / RKU-1): gatB, Aspartyl/glutamyl-tRNA(Asn/Gln) amidotransferase subunit B (A5IMT3; by sequence model)
- Thermotoga sp. (strain RQ2): gatB, Aspartyl/glutamyl-tRNA(Asn/Gln) amidotransferase subunit B (B1LC74; by sequence model)
- Thermus thermophilus (strain ATCC 27634 / DSM 579 / HB8): gatB, Aspartyl/glutamyl-tRNA(Asn/Gln) amidotransferase subunit B (Q9LCX2; by sequence model)
- Thermus thermophilus (strain ATCC BAA-163 / DSM 7039 / HB27): gatB, Aspartyl/glutamyl-tRNA(Asn/Gln) amidotransferase subunit B (Q72H75; by sequence model)
- Thioalkalivibrio sulfidiphilus (strain HL-EbGR7): gatB, Aspartyl/glutamyl-tRNA(Asn/Gln) amidotransferase subunit B (B8GL96; by sequence model)
- Thiobacillus denitrificans (strain ATCC 25259 / T1): gatB, Aspartyl/glutamyl-tRNA(Asn/Gln) amidotransferase subunit B (Q3SM40; by sequence model)
- Treponema denticola (strain ATCC 35405 / DSM 14222 / CIP 103919 / JCM 8153 / KCTC 15104): gatB, Aspartyl/glutamyl-tRNA(Asn/Gln) amidotransferase subunit B (P61348; by sequence model)
- Treponema pallidum (strain DSM 117211 / Nichols): gatB, Aspartyl/glutamyl-tRNA(Asn/Gln) amidotransferase subunit B (O83984; by sequence model)
- Treponema pallidum subsp. pallidum (strain SS14): gatB, Aspartyl/glutamyl-tRNA(Asn/Gln) amidotransferase subunit B (B2S4Q8; by sequence model)
- Trichlorobacter lovleyi (strain ATCC BAA-1151 / DSM 17278 / SZ) (Geobacter lovleyi): gatB, Aspartyl/glutamyl-tRNA(Asn/Gln) amidotransferase subunit B (B3EA25; by sequence model)
- Trichodesmium erythraeum (strain IMS101): gatB, Aspartyl/glutamyl-tRNA(Asn/Gln) amidotransferase subunit B (Q10XY9; by sequence model)
- Trichormus variabilis (strain ATCC 29413 / PCC 7937) (Anabaena variabilis): gatB, Aspartyl/glutamyl-tRNA(Asn/Gln) amidotransferase subunit B (Q3M629; by sequence model)
- Tropheryma whipplei (strain TW08/27) (Whipple's bacillus): gatB, Aspartyl/glutamyl-tRNA(Asn/Gln) amidotransferase subunit B (Q83HX1; by sequence model)
- Tropheryma whipplei (strain Twist) (Whipple's bacillus): gatB, Aspartyl/glutamyl-tRNA(Asn/Gln) amidotransferase subunit B (Q83GA2; by sequence model)
- Ureaplasma parvum serovar 3 (strain ATCC 27815 / 27 / NCTC 11736): gatB, Aspartyl/glutamyl-tRNA(Asn/Gln) amidotransferase subunit B (B1AJI4; by sequence model)
- Ureaplasma parvum serovar 3 (strain ATCC 700970): gatB, Aspartyl/glutamyl-tRNA(Asn/Gln) amidotransferase subunit B (Q9PPU6; by sequence model)
- Ureaplasma urealyticum serovar 10 (strain ATCC 33699 / Western): gatB, Aspartyl/glutamyl-tRNA(Asn/Gln) amidotransferase subunit B (B5ZC51; by sequence model)
- Vanderwaltozyma polyspora (strain ATCC 22028 / DSM 70294 / BCRC 21397 / CBS 2163 / NBRC 10782 / NRRL Y-8283 / UCD 57-17) (Kluyveromyces polysporus): PET112, Glutamyl-tRNA(Gln) amidotransferase subunit B, mitochondrial (A7TI41; by sequence model)
- Variovorax paradoxus (strain S110): gatB, Aspartyl/glutamyl-tRNA(Asn/Gln) amidotransferase subunit B (C5CY39; by sequence model)
- Verticillium alfalfae (strain VaMs.102 / ATCC MYA-4576 / FGSC 10136) (Verticillium wilt of alfalfa) (Verticillium albo-atrum): VDBG_03509, Glutamyl-tRNA(Gln) amidotransferase subunit B, mitochondrial (C9SFZ6; by sequence model)
- Vesicomyosocius okutanii subsp. Calyptogena okutanii (strain HA): gatB, Aspartyl/glutamyl-tRNA(Asn/Gln) amidotransferase subunit B (A5CX66; by sequence model)
- Wolbachia pipientis subsp. Culex pipiens (strain wPip): gatB, Aspartyl/glutamyl-tRNA(Asn/Gln) amidotransferase subunit B (B3CN64; by sequence model)
- Wolbachia pipientis wMel: gatB, Aspartyl/glutamyl-tRNA(Asn/Gln) amidotransferase subunit B (P61349; by sequence model)
- Wolbachia sp. subsp. Brugia malayi (strain TRS): gatB, Aspartyl/glutamyl-tRNA(Asn/Gln) amidotransferase subunit B (Q5GRT2; by sequence model)
- Wolbachia sp. subsp. Drosophila simulans (strain wRi): gatB, Aspartyl/glutamyl-tRNA(Asn/Gln) amidotransferase subunit B (C0R5B9; by sequence model)
- Wolinella succinogenes (strain ATCC 29543 / DSM 1740 / CCUG 13145 / JCM 31913 / LMG 7466 / NCTC 11488 / FDC 602W) (Vibrio succinogenes): gatB, Aspartyl/glutamyl-tRNA(Asn/Gln) amidotransferase subunit B (Q7M7Y2; by sequence model)
- Xanthobacter versatilis: gatB, Aspartyl/glutamyl-tRNA(Asn/Gln) amidotransferase subunit B (A7IMA9; by sequence model)
- Yarrowia lipolytica (strain CLIB 122 / E 150) (Yeast) (Candida lipolytica): PET112, Glutamyl-tRNA(Gln) amidotransferase subunit B, mitochondrial (Q6C6I6; by sequence model)
- Zygosaccharomyces rouxii (Yeast) (Saccharomyces rouxii): PET112, Glutamyl-tRNA(Gln) amidotransferase subunit B, mitochondrial (C5DQW8; by sequence model)
- Zymomonas mobilis subsp. mobilis (strain ATCC 31821 / ZM4 / CP4): gatB, Aspartyl/glutamyl-tRNA(Asn/Gln) amidotransferase subunit B (Q5NPF4; by sequence model)

Literature: PMID:19417106, PMID:19520089, PMID:24692665, PMID:18667535, PMID:15611111, PMID:11371208, PMID:19805282, PMID:10966471, PMID:9789001
